Pathway: protein lipoylation via endogenous pathway
Organism: Geobacillus sp. (strain WCH70)

Class: Protein modification

Sub-pathway: protein N(6)-(lipoyl)lysine from octanoyl-[acyl-carrier-protein]
Member: Lipoyl synthase, gene lipA (GWCH70_2906), UniProt C5D7H5, EC 2.8.1.8
  [[Fe-S] cluster scaffold protein carrying a second [4Fe-4S](2+) cluster] + N(6)-octanoyl-L-lysyl-[protein] + 2 oxidized [2Fe-2S]-[ferredoxin] + 2 S-adenosyl-L-methionine + 4 H(+) = [[Fe-S] cluster scaffold protein] + N(6)-[(R)-dihydrolipoyl]-L-lysyl-[protein] + 4 Fe(3+) + 2 hydrogen sulfide + 2 5'-deoxyadenosine + 2 L-methionine + 2 reduced [2Fe-2S]-[ferredoxin] [RHEA:16585]
  Cofactors: [4Fe-4S] cluster
  Location: Cytoplasm
  Evidence for the pathway: by sequence model
